C1c-C4a:C1b-*:C8y+O1a-C8y+O4a
KEGG reaction class RC01468 (atom-type changes at the reaction centre, the different atoms and the matched atoms)

[Substrate-product pairs]
- 4-Hydroxy-3-methoxy-benzaldehyde / 4-Hydroxy-3-methoxyphenyl-beta-hydroxypropanoyl-CoA

[Reactions]
- 4-Hydroxy-3-methoxyphenyl-beta-hydroxypropanoyl-CoA <=> 4-Hydroxy-3-methoxy-benzaldehyde + Acetyl-CoA (R05773)

[Pathways]
- Biosynthesis of various secondary metabolites - part 2 (rn00998)
- Metabolic pathways (rn01100)
- Biosynthesis of secondary metabolites (rn01110)

[Orthologs]
- feruloyl-CoA hydratase/lyase [EC:4.1.2.61] (K18383)
